Compound: alpha-NADH
KEGG compound C20744

[Properties]
  Formula: C21H29N7O14P2
  Exact mass: 665.1248
  Mol weight: 665.44

[Reactions]
  alpha-NADH + H+ + Oxygen <=> NAD+ + Hydrogen peroxide (R10635, EC 1.6.3.5)

[Cross-references]
  PubChem: 254741212
